# yhjH

Organism: Escherichia coli K-12 MG1655
Source: RegulonDB 14.5
Location: 3678420-3679187, reverse strand
Promoter sequences: the transcription start is the capital letter

Genes in order:
1. pdeH (b3525): cyclic di-GMP phosphodiesterase PdeH

Transcription units:
- pdeH, from promoter yhjHp (sigma28), start -42 from pdeH, sequence gtgaggaaatttaccccggccaggcggtaaagttctgcccttacgcgccgataatctttgTcgagtccgggcagcatcact; activated by FlhDC. Weak evidence, PMID 19332833.
